A compound

Properties:
Formula: C16H16O3
Exact mass: 256.1099
Mol weight: 256.30

Classification:
Phytochemical compounds > Shikimate / acetate-malonate pathway derived compounds > Stilbenoids > Dihydrophenanthrenes

This compound is Orchinol.
KEGG compound C10272
Also called: 9,10-Dihydro-5,7-dimethoxyphenanthren-2-ol

Cross-references:
CAS: 41060-20-2
PubChem: 12458
KNApSAcK: C00002892
NIKKAJI: J17.726A
